ECHS1: innate immunity interactions
Curated in InnateDB. Organism: Homo sapiens.

TLR1 physically interacts with ECHS1 (physical interaction). two hybrid, PMID 16482509
TLR10 physically interacts with ECHS1 (physical interaction). two hybrid, PMID 16482509